Complex: NMDA receptor complex (GRIN1, GRIN3B)
Species: Homo sapiens
Database: CORUM
Description: Heterotetrameric N-methyl-d-aspartate type glutamate receptors (NMDAR) are cationic channels primarily permeable for Ca2+. NR1 and NR3 subunits bind glycine, while NR2 subunits bind glutamate for full activation. A protein database analysis revealed a putative nuclear localization signal in NR3B subunit. The results support that unusual, NR1-NR3B composed NMDAR complexes are present in the nuclei of melanoma cells. This may indicate a new malignancy-related histopathological feature of melanoma cells and raises the possibility of a glycine-driven, NMDA-related nuclear Ca2+-signalling in these cells (PMID: 29966365).
Synonyms: NR1-NR3B receptor complex
Functions: NMDA glutamate receptor activity; nucleus; calcium-mediated signaling
Disease: In vitro studies have reported the efficacy of NMDAR (and iGluR) antagonists on cancer and melanoma cells.
Drugs: Both memantine and ketamine inhibit NMDARs by occupying the NMDAR's ion channel and occluding current flow. Both drugs are open channel blockers: when the channel is closed, the drugs have little or no ability to enter an unblocked channel or to unbind after blocking the channel. Both drugs exhibit voltage dependence, entering the channel more quickly, leaving the channel more slowly, and inhibiting more effectively as a cell's membrane potential is hyperpolarized (PMID: 25462293).
Cell line: melanoma cells
Purification: western blot; confocal microscopy; immunocytochemistry
Reference: PMID 29966365

Subunits (2):
- GRIN1 (glutamate ionotropic receptor NMDA type subunit 1): Glutamate receptor ionotropic, NMDA 1
- GRIN3B (glutamate ionotropic receptor NMDA type subunit 3B): Glutamate receptor ionotropic, NMDA 3B
